An enzyme class
Reactions measured:
- Diphosphate + Orotidine 5'-phosphate <-> 5-Phospho-alpha-D-ribose 1-diphosphate + Orotate
- Orotidine 5'-phosphate + Phosphonoacetate <-> Orotate + 5-Phospho-alpha-D-ribose 1-phosphonoacetate
- Orotidine 5'-phosphate + Imidodiphosphate <-> Orotate + 5-Phospho-alpha-D-ribose 1-imidodiphosphate
- Uracil + 5-Phospho-alpha-D-ribose 1-diphosphate <-> Diphosphate + Uridine 5'-phosphate
- 5-Phospho-alpha-D-ribose 1-diphosphate + Orotate 6'-methylester <-> Diphosphate + Orotidine 6'-methylester 5'-phosphate
- Orotidine 5'-phosphate + Phosphonoformate <-> Orotate + 5-Phospho-alpha-D-ribose 1-phosphonoformate
- 5-Phospho-alpha-D-ribose 1-diphosphate + 5-Fluoroorotate <-> Diphosphate + 5-Fluoro-orotidine 5'-phosphate

EC 2.4.2.10, orotate phosphoribosyltransferase (SABIO-RK enzyme)
Other names: orotic acid phosphoribosyltransferase; orotidine-5'-phosphate:diphosphate phospho-alpha-D-ribosyl-transferase; orotidylic acid phosphorylase; orotidine-5'-phosphate pyrophosphorylase; OPRTase; orotate phosphoribosyl pyrophosphate transferase; orotidine 5'-monophosphate pyrophosphorylase; orotidine monophosphate pyrophosphorylase; orotidine phosphoribosyltransferase; orotidylate phosphoribosyltransferase; orotidylate pyrophosphorylase; orotidylic acid pyrophosphorylase; orotidylic phosphorylase; orotidylic pyrophosphorylase
Class: Transferases > Glycosyltransferases > Pentosyltransferases